Pathway figure: CD4 T-cell immunotherapy for chronic viral infections and cancer
Paper: CD4 T-cell immunotherapy for chronic viral infections and cancer. Alice O Kamphorst, et al. Immunotherapy. ;5(9):10.2217/imt.13.91. PMC3864579, Figure 1
Possible Homo sapiens genes, matched automatically to the figure's text: CD4, CXCR5, PC, CD40, IFNR, IL4, APC, CD28, BCR

Caption: During chronic lymphocytic choriomeningitis virus (LCMV) infection, virus-specific CD8 T cells are exhausted and B cells are not engaged in effective antiviral responses. (A) CD8 help. Adoptive transfer of LCMV-specific CD4 T cells into chronically infected mice rescues CD8 T cells. CD4 T cells may provide help to cognate CD8 T cells by licensing APCs. Activated CD4 T cells express CD40L, which crosslinks CD40 on the surface of APCs (i), and it may also provide direct signals to CD8 T cells (ii). (i) CD40 crosslinking on APCs induces an increase in MHC class I expression and costimulatory B7 molecules, which enhance antigen presentation and CD8 T-cell activation. (ii) Activated CD4 T cells secrete cytokines that directly enhance function of exhausted CD8 T cells (e.g., IL-21 and IL-2). (B) B-cell help. CD4 T cells provide help to cognate B cells in the form of CD40 ligation and IL-21. B cells that receive T-cell help in the germinal center reaction are selected to become memory B cells or plasma cells. Hence, adoptive transfer of LCMV-specific CD4 T cells can orchestrate and restore endogenous antiviral responses to promote viral control. (C) Pleiotropic antiviral effects. Increased production of IFN-γ and TNF-α (derived from both transferred CD4 T cells and rescued endogenous CD8 T cells) can recruit and activate effector cells from the innate immune system (e.g., macrophages, monocytes, eosinophils, neutrophils and NK cells). In addition, IFN-γ and TNF-α can have direct effects on infected cells, by inhibiting viral replication and also promoting cell death. Importantly, during chronic infections, exhausted CD8 T cells express the inhibitory receptor PD-1, and PD-1 ligands are ubiquitously expressed during persistent inflammation. Therefore, CD8 T-cell rescue is limited by the PD-1 pathway. In addition, CD4 T cells also express PD-1 upon activation and are not optimally functional in chronically infected hosts. Thus, blockade of the PD-1 pathway in combination with adoptive transfer of CD4 T cells results in enhanced function of transferred CD4 T cells and improved rescue of CD8 T cells that ultimately leads to superior viral control. Similar scenarios could also be envisaged for the treatment of other chronic infections, as well as cancer.For more information, please see [,,].pMHC: Peptide–MHC complex; BCR: B-cell receptor; TCR: T-cell receptor.
